SLC45A4
Organism: Homo sapiens
Identifier: Q5BKX6
Protein name: Polyamine-transporter SLC45A4

Regulation collected from pathway and interaction resources:
- FOXP3 (Forkhead box protein P3) regulates transcription of SLC45A4 [HTRIdb; PMID 20554955]

Intercellular roles and location: cell surface, receptor, transmembrane, transporter